Operon: thrZ to ywhA operon
Species: Bacillus subtilis 168
Database: SubtiWiki

Genes in order:
1. thrZ (BSU_37560): threonyl-tRNA synthetase (minor)
2. ywhA (BSU_37550): unknown

Anti-termination: T-box
Sigma factor: sigA
